Operon: xseB-ispA-dxs-yajO
Species: Escherichia coli K-12 MG1655
Database: RegulonDB 14.5
Location: 437161-441343, reverse strand
Promoter sequences: the transcription start is the capital letter

Genes in order:
1. xseB (b0422): exodeoxyribonuclease VII subunit XseB
2. ispA (b0421): geranyl diphosphate/farnesyl diphosphate synthase
3. dxs (b0420): 1-deoxy-D-xylulose-5-phosphate synthase
4. yajO (b0419): 1-deoxyxylulose-5-phosphate synthase YajO

Transcription units:
- yajO, from promoter yajOp; activated by ppGpp. Weak evidence, PMID 16862137.
- xseB, ispA, dxs, yajO, from promoter xseBp (sigma70), start -30 from xseB, sequence cacatcaccttaccattgcgcgttatttgctatttgccctgagtccgttaccatgacgggGcgaaaaatattgagagtcag. Strong evidence, PMID 2089044, 6284744, 6350262, 9482846.
